Causal activity model. Organism: Mus musculus.

1. activity of Tuba1a [PMID 19056362]
   occurs in: plasma membrane [PMID 19056362]

2. activity of Tuba1a [PMID 19056362]
   occurs in: cerebellum [PMID 19056362]

3. protein-containing complex binding, enabled by Tuba1a [PMID 19056362]
   occurs in: brain [PMID 19056362]

4. activity of Tuba1a [PMID 19056362]
   occurs in: synapse [PMID 19056362]

5. activity of Tuba1a [PMID 19056362]
   occurs in: cytosol [PMID 19056362]

Gene products: Tuba1a

Model: Tuba1a mouse PMID:19056362